Rangap1 (MGI:MGI:103071)
Organism: Mus musculus
Type: Gene Ontology causal activity model

Other statements:
- Rangap1 (located in cytoplasm (part of brain)) [PMID 15923632]
- Rangap1 (located in perinuclear region of cytoplasm (part of brain)) [PMID 15923632]